A KEGG ortholog group

Pathways:
* Chemokine signaling pathway (map04062)
* Efferocytosis (map04148)
* Bacterial invasion of epithelial cells (map05100)
* Shigellosis (map05131)
* Salmonella infection (map05132)
* Yersinia infection (map05135)

This ortholog is engulfment and cell motility protein 1.
KEGG ortholog K12366
Symbol: ELMO1, CED12

Genes in model organisms:
* Homo sapiens (human): ELMO1
* Mus musculus (house mouse): Elmo1
* Drosophila melanogaster (fruit fly): Ced-12
* Caenorhabditis elegans (nematode): ced-12
* Rattus norvegicus (rat): Elmo1

References:
* Gumienny TL et al. CED-12/ELMO, a novel member of the CrkII/Dock180/Rac pathway, is required for phagocytosis and cell migration. Cell 107:27-41 (2001) doi:10.1016/s0092-8674(01)00520-7
* Sanui T et al. DOCK2 regulates Rac activation and cytoskeletal reorganization through interaction with ELMO1. Blood 102:2948-50 (2003) doi:10.1182/blood-2003-01-0173
